Participants:
- N-methyl-dopamine [epinine cation]: CHEBI:231771; formula C9H14NO2, charge 1; SMILES C[NH2+]CCc1ccc(O)c(O)c1
- S-adenosyl-L-methionine [S-adenosyl-L-methionine zwitterion]: CHEBI:59789; formula C15H23N6O5S, charge 1; SMILES C[S+](CC[C@H]([NH3+])C(=O)[O-])C[C@H]1O[C@@H](n2cnc3c(N)ncnc32)[C@H](O)[C@@H]1O
- N,N-dimethyldopamine [N,N-dimethyldopaminium]: CHEBI:231772; formula C10H16NO2, charge 1; SMILES C[NH+](C)CCc1ccc(O)c(O)c1
- S-adenosyl-L-homocysteine [S-adenosyl-L-homocysteine zwitterion]: CHEBI:57856; formula C14H20N6O5S, charge 0; SMILES Nc1ncnc2c1ncn2[C@@H]1O[C@H](CSCC[C@H]([NH3+])C(=O)[O-])[C@@H](O)[C@H]1O
- H(+) [hydron]: CHEBI:15378; formula H, charge 1; SMILES [H+]
Reaction SMILES (left to right): C[NH2+]CCC1=CC=C(O)C(O)=C1.C[S+](CC[C@H]([NH3+])C(=O)[O-])C[C@H]1O[C@@H](N2C=NC3=C2N=CN=C3N)[C@H](O)[C@@H]1O>>C[NH+](C)CCC1=CC=C(O)C(O)=C1.NC1=NC=NC2=C1N=CN2[C@@H]1O[C@H](CSCC[C@H]([NH3+])C(=O)[O-])[C@@H](O)[C@H]1O.[H+]
Status: approved, chemically balanced.

Enzymes curated in Swiss-Prot (1 proteins, 1 organisms):
- Lophophora williamsii (Peyote) (Echinocactus williamsii): NMT1, Tyramine N-methyltransferase 1 (A0AA51VIL7; physiological direction left-to-right; experimental; PMID:38835170)

Literature: PMID:38835170

These participants make up RHEA:80999: N-methyl-dopamine + S-adenosyl-L-methionine = N,N-dimethyldopamine + S-adenosyl-L-homocysteine + H(+)
